MNXR171816: reaction in the MetaNetX namespace

Reaction: hexadecanoate (MNXM108) + H(+) (MNXM1) + 2-glutaroyl-sn-glycero-3-phosphocholine (MNXM748113) = 1-hexadecanoyl-2-glutaroyl-sn-glycero-3-phosphocholine (MNXM35368) + H2O (WATER)
Mass and charge balanced.
Compounds:
- hexadecanoate (MNXM108; chebi:7896), C16H31O2, charge -1, SMILES CCCCCCCCCCCCCCCC(=O)[O-]
- H(+) (MNXM1; mnx:PROTON), H, charge 1, SMILES [H+]
- 2-glutaroyl-sn-glycero-3-phosphocholine (MNXM748113; chebi:145781), C13H25NO9P, charge -1, SMILES C[N+](C)(C)CCOP(=O)([O-])OC[C@@H](CO)OC(=O)CCCC(=O)[O-]
- 1-hexadecanoyl-2-glutaroyl-sn-glycero-3-phosphocholine (MNXM35368; chebi:77756), C29H55NO10P, charge -1, SMILES CCCCCCCCCCCCCCCC(=O)OC[C@H](COP(=O)([O-])OCC[N+](C)(C)C)OC(=O)CCCC(=O)[O-]
- H2O (WATER; mnx:WATER), H2O, charge 0, SMILES [H]O[H]

The same reaction in each source database:
- Rhea 62480: 1-hexadecanoyl-2-glutaroyl-sn-glycero-3-phosphocholine + H2O = 2-glutaroyl-sn-glycero-3-phosphocholine + hexadecanoate + H(+)
